# Zur regulon

Organism: Thermosipho africanus TCF52B
Source: RegPrecise 3
Regulator type: Transcription factor
Regulation mode: repressor
Size: 4 genes in 1 operons
Method: comparative genomics reconstruction; positions are relative to the first gene's start codon

Regulated operons:
- zur-znuA-znuC-znuB. Site: ATGCAAATGATTTGCATTTGCAA at -42 (score 6.9). Genes: zur (THA_725): Zinc uptake transcriptional regulator, Fur family; znuA (THA_726): Zinc uptake ABC transport system, zinc-binding protein; znuC (THA_727): Zinc uptake ABC transport system, ATP-binding protein; znuB (THA_728): Zinc uptake ABC transport system, permease protein.

Biological process: Zinc homeostasis
Effector: Zinc ion, (Zn2+)
Regulator family: FUR
Regulator locus tag: THA_725
Regulog: Zur - Thermotogales
